7 reactions in ModelSEED biochemistry, ordered through shared intermediates.

1. UDP-glucose + (-)-Medicarpin => UDP + H+ + (-)-Medicocarpin
  UDP-glucose:isoflavone 7-O-beta-D-glucosyltransferase, rxn07554; EC 2.4.1.170; dG'0 -18.4 +/- 0.5 kcal/mol (eQuilibrator)
2. Malonyl-CoA + (-)-Medicocarpin <=> CoA + Medicarpin 3-O-glucoside-6'-malonate
  malonyl-CoA:pterocarpan-7-O-beta-D-glucoside 6''-O-malonyltransferase, rxn07555; EC 2.3.1.115; dG'0 0.7 +/- 0.6 kcal/mol (eQuilibrator)
3. H2O + Medicarpin 3-O-glucoside-6'-malonate => H+ + Malonate + (-)-Medicocarpin
  RXN-4206.c, rxn23897; dG'0 -6.1 +/- 0.6 kcal/mol (eQuilibrator)
4. H2O + ATP + Malonyl-CoA + (-)-Medicocarpin <=> CoA + PPi + AMP + H+ + Medicarpin 3-O-glucoside-6'-malonate
  RXN-4204.c, rxn23896; EC 2.3.1.115; dG'0 -9.1 +/- 0.6 kcal/mol (eQuilibrator)
5. (-)-Medicarpin + UDP-GLUCOSE => UDP + H+ + (-)-Medicocarpin
  RXN-4201.c, rxn23895; EC 2.4.1.170; dG'0 -19.1 +/- 0.4 kcal/mol (eQuilibrator)
6. beta-D-Glucose + (-)-Medicarpin => H2O + (-)-Medicocarpin
  RXN-4207.c, rxn23898; dG'0 -13.9 +/- 0.4 kcal/mol (eQuilibrator)
7. D-Glucose + (-)-Medicarpin => H2O + (-)-Medicocarpin
  unnamed reaction, rxn41960; dG'0 -13.8 +/- 0.4 kcal/mol (eQuilibrator)

Name of this MetaCyc pathway: medicarpin conjugates interconversion
Classes: Interconversions; Isoflavonoid Phytoalexin Biosynthesis; Isoflavonoid Biosynthesis; Phytoalexin Biosynthesis; Activation/Inactivation/Interconversion; Flavonoid Biosynthesis; Phenylpropanoid Derivative Biosynthesis; Secondary Metabolite Biosynthesis